Data on one enzyme class from the literature (BRENDA) (part 9 of 12)
Source tissue in Mus musculus: L-cell (cell line) [Weitz 1983]; brain [Pentchev 1980, Fensome 2000, Tomiuk 2000, Wu 2010]; kidney [Pentchev 1980, Ohlsson 2008]; liver [Pentchev 1980, Fensome 2000, Tomiuk 2000, Duan 2007b, Llacuna 2006, Ohlsson 2008, Osawa 2011]; lung [Pentchev 1980, Tomiuk 2000, von Bismarck 2008]; spleen [Pentchev 1980, Tomiuk 2000, Ohlsson 2008]; heart [Tomiuk 2000]; kidney (predominant tissue) [Tomiuk 2000]; muscle [Tomiuk 2000]; testis [Tomiuk 2000, Wu 2010]; thymus [Tomiuk 2000]; epidermis (unchanged A-SMase activity in the outer epidermis of chronologically aged skin, in the lower epidermis the activity is reduced) [Jensen 2005]; skin [Jensen 2005]; HN9.10e cell (immortalized hippocampal neuron) [Albi 2006]; ANA-1 cell (murine macrophage cell line) [Soloviev 2005]; colon (high activity) [Duan 2007b]; colonic cancer cell [Duan 2007b]; gastrointestinal tract [Duan 2007b]; gut [Duan 2007b]; jejunum (low activity) [Duan 2007b]; Alk-SMase developmental enzyme activity, overview, Alk-SMase activity decreases with age [Duan 2007b]; epithelial cell (airway) [McCollister 2007]; macrophage (peritoneal) [McCollister 2007]; colon [Zhang 2009a]; colon adenocarcinoma cell [Zhang 2009a]; macrophage [Schramm 2008, Bao 2011]; astrocyte [Bianco 2009]; microglia [Bianco 2009]; N-9 cell [Bianco 2009]; alveolar macrophage [Zhang 2008]; colonic mucosa (alk-SMase) [Ohlsson 2008]; lung (acid-SMase activity is comparable in lung and intestine, alk-ASMase activity is lower in lung than in intestine) [Ohlsson 2008]; no detectable activity of acid-SMase in colonic mucosa [Ohlsson 2008]; small intestine mucosa (acid-SMase activity is comparable in lung and intestine) [Ohlsson 2008]; MVEC cell [Henkes 2008]; epididymis [Wu 2010]; pancreas [Wu 2010]; bone marrow [Bao 2011]; osteoclast [Bao 2011]; RAW-264.7 cell [Bao 2011]; mast cell (isolated from bone marrow or peritoneal lavage of gene-targeted mice lacking Asm and their wild-type littermates) [Yang 2014]; cerebrospinal fluid (cerebrospinal fluid contains a detectable level of secretory enzyme, which is unrelated to serum enzyme activity, no influence of sex or age on enzyme activity in cerebrospinal fluid) [Muehle 2013]; C2C12 cell [Supinski 2015]; skeletal muscle [Supinski 2015]
Post-translational modification in Mus musculus: no glycoprotein [Tomiuk 2000]; glycoprotein (the protein has five sites of N-glycosylation) [Gorelik 2016b]
Variants in Mus musculus: construction of nSMase2 and of nSMase1 knockout mice, the latter do not show lipid storage abnormalities nor deficient sphingomyelin metabolism, phenotype, overview [Clarke 2006b]; ASMase knockdown by siRNA decreases ceramide generation during ischemia/reperfusion, and attenuates serum ALT levels, hepatocellular necrosis, cytochrome c release, and caspase-3 and JNK activation, ASMase down-regulation by siRNA protects the liver against ischemia/reperfusion-induced damage, overview [Llacuna 2006]; extracts from ASM-deficient macrophages sustain limited enzymatic synthesis of NBD-ceramide from NBD-sphingomyelin, phenotypes of ASM-/- and ASM+/+ macrophages, intracellular survival of Salmonella enterica serovar typhimurium is enhanced in macrophages lacking ASM, overview [McCollister 2007]; generation of ASM knockdown cells by specific shRNA [Bao 2011]; C617S (site-directed mutagenesis, gain-of-function mutation associated with a decreased propensity for oligomerization) [Dotson Ii 2015]; H135A (almost inactive) [Gorelik 2016a]; K140M (the mutant shows reduced activity compared to the wild type enzyme) [Gorelik 2016a]; K140M/N141A (almost inactive) [Gorelik 2016a]; N141A (the mutant shows reduced activity compared to the wild type enzyme) [Gorelik 2016a]; N200A (the mutant shows increased activity compared to the wild type enzyme) [Gorelik 2016a]; Y198F (the mutant shows reduced activity compared to the wild type enzyme) [Gorelik 2016a]; F388R (the mutant shows reduced activity with sphingomyelin and bis(4-nitrophenyl)phosphate as substrate as compared to the wild type enzyme) [Gorelik 2016b]; H280A (inactive with sphingomyelin and bis(4-nitrophenyl)phosphate as substrate) [Gorelik 2016b]; H317A (inactive with sphingomyelin as substrate, but active with bis(4-nitrophenyl)phosphate as substrate as compared to the wild type enzyme) [Gorelik 2016b]; L391R (the mutant shows about 20% activity with sphingomyelin and about 50% activity with bis(4-nitrophenyl)phosphate as substrate, as compared to the wild type enzyme) [Gorelik 2016b]; P321E (the mutant shows reduced activity with sphingomyelin and almost no activity with bis(4-nitrophenyl)phosphate as substrate, compared to the wild type enzyme) [Gorelik 2016b]; V128E (the mutant shows about 20% activity with sphingomyelin and about 70% activity with bis(4-nitrophenyl)phosphate as substrate as compared to the wild type enzyme) [Gorelik 2016b]; V143R (the mutant shows about 5% activity with sphingomyelin and about 65% activity with bis(4-nitrophenyl)phosphate as substrate as compared to the wild type enzyme) [Gorelik 2016b]
Variants in Mus musculus: W283N (the mutant shows reduced activity with sphingomyelin and bis(4-nitrophenyl)phosphate as substrate as compared to the wild type enzyme) [Gorelik 2016b]
Subunits in Mus musculus: dimer (2 * 40000, SDS-PAGE and Western blotting analysis) [Fensome 2000]; x * 42000, SDS-PAGE [Tomiuk 2000]; x * 47500, deduced from nucleotide sequence [Tomiuk 2000]; dimer (2 * 74000, SDS-PAGE) [Dotson Ii 2015]; monomer (1 * 74000, SDS-PAGE) [Dotson Ii 2015]; the enzyme exists as both monomers and multimers that are associated with high and low enzymatic activity, respectively. Several oxidant-sensitive cysteine residues of the C-terminal catalytic domain are involved in enzyme oligomerization, but cysteines in the non-catalytic region of the enzyme (i.e. amino acids 1 to 337), as well as Cys359, Cys392, Cys420, Cys425, and Cys457 in the beginning of the catalytic domain, do not participate in oligomerization. Thioredoxin-mediated reduction of enzyme multimers to monomers [Dotson Ii 2015]; trimer (3 * 74000, SDS-PAGE) [Dotson Ii 2015]; x * 60000, SDS-PAGE [Gorelik 2016b]
Molecular weight in Mus musculus: 68000 Da (gel filtration or gel electrophoresis) [Weitz 1983]; 40000 Da (2 * 40000, SDS-PAGE and Western blotting analysis) [Fensome 2000]; 90000-100000 Da (gel filtration) [Fensome 2000]; 42000 Da (x * 42000, SDS-PAGE) [Tomiuk 2000]; 47500 Da (x * 47500, deduced from nucleotide sequence) [Tomiuk 2000]; 50000 Da (SDS-PAGE) [Wu 2010]; 53870 Da (calculated from amino acid sequence) [Wu 2010]; 74000 Da (2 * 74000, SDS-PAGE) [Dotson Ii 2015]; 74000 Da (1 * 74000, SDS-PAGE) [Dotson Ii 2015]; 74000 Da (3 * 74000, SDS-PAGE) [Dotson Ii 2015]
pH optimum in Mus musculus: 4.8 [Weitz 1983]; 5 (acidic sphingomyelinase) [Fensome 2000]; 7 (neutral sphingomyelinase) [Fensome 2000]; 9 [Duan 2007b]; 5 (assay at) [McCollister 2007, Yang 2014, Muehle 2013]; 7.5 (the MA-nSMase has no acid SMase activity) [Wu 2010]; 7.4 (assay at) [Dotson Ii 2015]
pH range in Mus musculus: 6-10.5 [Duan 2007b]
Temperature optimum in Mus musculus: 37 °C (assay at) [McCollister 2007, Dotson Ii 2015, Yang 2014]; 37 °C [Muehle 2013]
pI in Mus musculus: 8.6 (calculated from amino acid sequence) [Wu 2010]
Thermal stability in Mus musculus: 56 °C (20 min, 40% activity) [Weitz 1983]
Storage in Mus musculus: 4°C, stable for several weeks [Weitz 1983]
Crystal structure in Mus musculus: apo-enzyme and in complex with phosphorylcholine, hanging drop vapor diffusion method, using 0.2 M NH4NO3 and 25% (w/v) PEG 3350 [Gorelik 2016a]; sitting drop vapor diffusion method, using 0.2M lithium acetate and 20% (w/v) PEG 3350 [Gorelik 2016b]
Cloning in Mus musculus: expression in Escherichia coli and HEK293 kidney cells [Tomiuk 2000]; expression of nSMase2 in Saccharomyces cerevisiae and MCF7 breast cancer cells [Marchesini 2003]; cloning of cDNA, expression in HEK293 kidney cells [Hofmann 2000]; isozymes nSMase1 and nSMase2, overexpression of nSMase2 increases the shpingomyelin metabolism while overexpression of nSMase1 has no effect [Clarke 2006b]; expressed in HEK-293 cells and MCF-7 cells [Wu 2010]; expression of (E)GFP-fused wild-type nSMase2 and of several (E)GFP-fused truncated mutant nSMase2s possessing additional V5- or FLAG-tags in HEK-293 or MCF-7 cells [Wu 2011]; gene SMPD3, expression of GFP-tagged and of N-terminally RFP-tagged enzyme in HEK-293-IL1R cells, recombinant expression of C-terminally FLAG-tagged enzyme and of enzyme-2-FLAG-6xHis construct in wildtype Escherichia coli strain Rosetta-gami2, and the mutated strain lacking endogenous thioredoxin, results in increased oligomer formation and lower enzyme activity, the phenotype can be rescued by with recombinant human thioredoxin [Dotson Ii 2015]; expressed in Sf9 cells and RAW264.7 cells [Gorelik 2016a]; expressed in Sf9 cells [Gorelik 2016b]
Purification in Mus musculus: 64fold [Weitz 1983]; 10fold [Fensome 2000]; affinity purification of recombinant mnSMase [Tomiuk 2000]; recombinant enzyme-2-FLAG-6xHis construct from Escherichia coli by affinity chromatography [Dotson Ii 2015]; Ni-NTA resin column chromatography and Superdex 200 gel filtration [Gorelik 2016b]
Application in Mus musculus: medicine (the sphingomyelin cycle is a potential therapeutic target for the prevention of wear debris induced osteolysis) [Soloviev 2005]; medicine (activation of acid sphingomyelinase is necessary and sufficient for microparticle release from glial cells and define key molecular effectors of microparticle formation and IL-1beta release, thus, opening new strategies for the treatment of neuroinflammatory diseases) [Bianco 2009]; pharmacology (the enzyme is a potential target in the treatment of allergic reactions) [Yang 2014]
Reaction and mechanism in Bacillus cereus: a sphingomyelin + H2O = a ceramide + phosphocholine (catalytic mechanism, a number of key residues involved in metal binding and catalysis are conserved in neutral sphingomyelinases, e.g. Glu53, Asp126, Asp295, and His296 are essential, structure-function analysis, overview) [Clarke 2006a]
Natural substrates and products in Bacillus cereus: sphingomyelin + H2O -> ? [Tomita 1982, Ikezawa 1978]; sphingomyelin + H2O -> N-acylsphingosine + choline phosphate [Yu 2002, Obama 2003a, Fanani 2002, Miura 2004, Obama 2003b, Fanani 2000, Coll 2007]; sphingomyelin + H2O -> N-acylsphingosine + choline phosphate (cholesterol activation of sphingomyelinase and the strong affinity of cholesterol for sphingomyelin allows the rapid, localized and self-contained production of the metabolic signal ceramide in specific microdomains) [Contreras 2004]; sphingomyelin + H2O -> N-acylsphingosine + choline phosphate (the rapid insect toxicity of sphingomyelinase C results from its phospholipid degrading activity) [Nishiwaki 2004]; cytotoxic action of bacterial SMases by their hemolytic activity to human erythrocytes, occuring through hydrolysis of the erythrocyte cell surface sphingomyelin, the hemolytic activity of bacterial SMases is increased by cooperative and synergistic interactions among virulence factors secreted by the same bacteria, cytotoxic mechanism, overview [Clarke 2006a]; sphingomyelin + H2O -> N-acylsphingosine + choline phosphate (neutral sphingomyelinases are considered major candidates for mediating the stress-induced production of ceramide, regulation, physiological, and pathological roles of these proteins, overview) [Clarke 2006a]; sphingomyelin + H2O -> N-acylsphingosine + choline phosphate (changes in the initial composition and topography of mixed monolayers of sphingomyelin and ceramide modulate the sphingomyelin degradation by the enzyme, overview, the enzyme in an extracellular toxin that exhibits potent hemolytic activity against sphingomyelin-rich erythrocytes in mammals) [De Tullio 2007]; exogenous neutral sphingomyelinase-induced ceramide triggers germinal vesicle breakdown and oxidant-dependent apoptosis in Xenopus laevis oocytes, which can be prevented by pre-incubation of the cells with GSH-ethyl ester, overview [Coll 2007]; sphingomyelinase restricts the lateral diffusion of CD4 and inhibits human immunodeficiency virus fusion at a step in the fusion process after CD4 engagement, but sphingomyelinase treatment of cells does not influence gp120 binding, HIV-1 attachment, or fluid-phase and receptor-mediated endocytosis, and furthermore, sphingomyelinase treatment does not affect the membrane disposition of the HIV receptor proteins CD4, CXCR4, and CCR5, Smase treatment does not influence Triton X-100 extraction of HIV-1 receptor proteins, overview [Finnegan 2007]
Natural substrates and products in Bacillus cereus: sphingomyelin + H2O -> N-acylsphingosine + choline phosphate (Smase cleaves sphingomyelin at the outer leaflet of the plasma membrane, generating phosphocholine and ceramide) [Finnegan 2007]; Smase mediates ceramide formation from low density lipoprotein-sphingomyelin [Walters 2008]; a sphingomyelin + H2O -> a ceramide + phosphocholine (product: a ceramide is an N-acylsphingosine) [Oda 2012, Oda 2013]; sphingomyelin + H2O -> ceramide + phosphocholine [Caro 2017, Nagahama 2017]
Substrates and products in Bacillus cereus: 2-n-hexadecanoylamino-4-nitrophenylphosphorylcholine + H2O -> 2-n-hexadecanoylamino-4-nitrophenol + choline phosphate [Tomita 1982]; 4-nitrophenyl phosphorylcholine + H2O -> 4-nitrophenol + phosphorylcholine [Tomita 1982]; hexadecanoyl-p-nitrophenylphosphorylcholine + H2O -> hexadecanoyl-p-nitrophenol + choline phosphate [Tomita 1982]; lysophosphatidylcholine + H2O -> 1-acylglycerol + choline phosphate [Tomita 1982, Ikezawa 1978]; p-nitrophenylphosphorylcholine + H2O -> choline phosphate + p-nitrophenol [Tomita 1982]; sphingomyelin + H2O -> N-acylsphingosine + choline phosphate [Ikezawa 1978, Contreras 2004, Nishiwaki 2004, Ago 2006, Finnegan 2007, Walters 2008, Marco 2009]; 2-hexadecanoylamino-4-nitrophenylphosphocholine + H2O -> 2-hexadecanoylamino-4-nitrophenol + choline phosphate [Obama 2003a, Obama 2003b]; sphingosylphosphocholine + H2O -> sphingosine + choline phosphate [Miura 2004]; lysophosphatidylcholine + H2O -> acylglycerol + choline phosphate [Obama 2003b]; sphingomyelin + H2O -> N-acylsphingosine + choline phosphate (hydrolysis of sphingomyelin dispersed in diheptanoylphosphatidyl-choline. Premicellar complexes of sphingomyelinase mediate enzyme exchange for the stationary phase turnover) [Yu 2005]; sphingomyelin + H2O -> N-acylsphingosine + choline phosphate (residues Glu53, Asp126, Asp295, and His296 are critical for Mg2+ binding and catalytic activity) [Clarke 2006a]; sphingomyelin + H2O -> N-acylsphingosine + choline phosphate (SMase shows very low activity against condensed sphingomyelin, but is active on loosely organized sphingomyelin in bilayers and monolayers, overview) [De Tullio 2007]; a sphingomyelin + H2O -> a ceramide + choline phosphate [Imagawa 2010]; the enzyme's beta-hairpin site directly binds to gangliosides, especially ganglioside GM3, i,e, NeuAca2-3Galbeta1-4Glcbeta1-1ceramide through a carbohydrate moiety. Binding response of the enzyme to liposomes containing GM3 is about 15fold higher than that to liposomes lacking GM3. Residues Trp-284 and Phe-285 in the beta-hairpin play an important role in the interaction with GM3 [Oda 2013]
Metals and ions in Bacillus cereus: Ca2+ (slight activation when water-soluble substrates are used) [Tomita 1982]; Mg2+ [Tomita 1982]; Ca2+ (partly restores the EDTA-inhibited enzyme activity) [Ikezawa 1978]; Mg2+ (causes basal activation, reverses EDTA inhibition) [Ikezawa 1978]; Zn2+ (partly restores the EDTA-inhibited enzyme activity) [Ikezawa 1978]; Co2+ (can replace Mg2+) [Obama 2003a]; Mg2+ (required for activity, Glu53 act as a ligand for the essential Mg2+) [Obama 2003a]; Mn2+ (can replace Mg2+) [Obama 2003a]; Co2+ (can replace Mg2+, 50% activation at 0.0015 mM) [Obama 2003b]; Mg2+ (two-step activation, high-affinity binding site with 50% saturation at 0.0041 mM, low-affinity-binding site with 50% saturation at 20 mM, approx. 5fold activation at 20 mM) [Obama 2003b]; Mn2+ (can replace Mg2+, 50% activation at 0.00087 mM) [Obama 2003b]; Co2+ (rank-order of increasing activation: Mg2+, Co2+, Mn2+, Zn2+. The four metal ions compete with each other for the same binding site on the enzyme molecule) [Itoh 2005]; Mg2+ (rank-order of increasing activation: Mg2+, Co2+, Mn2+, Zn2+. The four metal ions compete with each other for the same binding site on the enzyme molecule) [Itoh 2005]; Mn2+ (rank-order of increasing activation: Mg2+, Co2+, Mn2+, Zn2+. The four metal ions compete with each other for the same binding site on the enzyme molecule) [Itoh 2005]; Zn2+ (rank-order of increasing activation: Mg2+, Co2+, Mn2+, Zn2+. The four metal ions compete with each other for the same binding site on the enzyme molecule) [Itoh 2005]; Zn2+ (the enzyme possesses at least two different binding sites for Zn2+. Zn2+ binding to the high affinity site can activate the enzyme, whereas the Zn2+ binding to the low-affinity site can activate the enzyme. Binding of the substrate to the enzyme is independent of the Zn2+ binding to the high-affinity site, but is competitively inhibited by the Zn2+ binding to the low-affinity site. Rank-order of increasing activation: Mg2+, Co2+, Mn2+, Zn2+. The four metal ions compete with each other for the same binding site on the enzyme molecule) [Itoh 2005]; Ca2+ (Km: 0.0191 mM, activation of sphingomyelinase activity in the order of decreasing efficiency Co2+, Mn2+, Mg2+, Ca2+, Sr2+) [Ago 2006]; Co2+ (Km: 0.142 mM, activation of sphingomyelinase activity in the order of decreasing efficiency Co2+, Mn2+, Mg2+, Ca2+, Sr2+. There are three distinct metal ion-binding sites in a long horizontal cleft across the bc-SMase molecule) [Ago 2006]; Mg2+ (Km: 0.0161 mM, activation of sphingomyelinase activity in the order of decreasing efficiency Co2+, Mn2+, Mg2+, Ca2+, Sr2+) [Ago 2006]
Metals and ions in Bacillus cereus: Mn2+ (Km: 0.0149 mM, activation of sphingomyelinase activity in the order of decreasing efficiency Co2+, Mn2+, Mg2+, Ca2+, Sr2+) [Ago 2006]; Sr2+ (Km: 0.018 mM, activation of sphingomyelinase activity in the order of decreasing efficiency Co2+, Mn2+, Mg2+, Ca2+, Sr2+) [Ago 2006]; Mg2+ (required by N-SMase for activity, residues Glu53, Asp126, Asp295, and His296 are critical for Mg2+ binding and catalytic activity) [Clarke 2006a]; metal binding structure, overview [Clarke 2006a]; Zn2+ (Zn2+ binding to the high-affinity site activates the enzyme and, conversely, binding to the low-affinity site inhibits the enzyme) [Clarke 2006a]; Ca2+ (plays a role in enzyme regulation by non-substrate lipids) [De Tullio 2007]; Mg2+ (dependent on, best at 3 mM) [De Tullio 2007]; Mg2+ (NSMase is dependent on Mg2+) [Coll 2007]; Mg2+ (dependent on) [Walters 2008]; Mg2+ (required) [Imagawa 2010]; Co2+ (activates) [Oda 2012]; Mg2+ (the enzyme is a Mg2+-dependent neutral sphingomyelinase with two metal ion-binding sites in a long horizontal cleft across the molecule, with one Mg2+ in the central region of the cleft and one divalent metal ion at the side-edge of the cleft. The Mg2+ at the side-edge of the enzyme plays an important role in the binding to membranes) [Oda 2012]; the enzyme is dependent on divalent metal ions [Oda 2013]
Activators (+) in Bacillus cereus: Detergents [Tomita 1982]; sodium deoxycholate [Tomita 1982]; Triton X-100 (activation with sphingomyelin) [Tomita 1982]; deoxycholate (3fold stimulation at concentrations above 0.1%) [Ikezawa 1978]; the topography of the lipid monolayer surface, through phase connection-disconnection of substrate-enriched or substrate-depleted domains, can dynamically regulate SMase activity [Fanani 2002]; cholesterol (sphingomyelinase activity is higher in the cholesterol-induced liquid-ordered phase than in the gel phase) [Contreras 2004]; C2 toxin (activates acid but not neutral sphingomyelinase) [Nagahama 2017]
Inhibitors (-) in Bacillus cereus: Ca2+ (when sphingomyelin as substrate with Triton X-100 is used, competitive inhibitor against Mg2+) [Tomita 1982]; cetyltrimethylammonium bromide [Tomita 1982]; EDTA [Tomita 1982, Clarke 2006a]; Triton X-100 (slight inhibition with 2-hexadecynoylamino-4-nitrophenylphosphorylcholine) [Tomita 1982]; Ca2+ (completely inhibited at 5 mM CaCl2) [Ikezawa 1978]; EDTA (complete inhibition at 0.25 mM) [Ikezawa 1978]; Ca2+ (6.9 mM, 50% inhibitiion) [Obama 2003b]; Cu2+ (0.0079 mM, 50% inhibitiion) [Obama 2003b]; Zn2+ (0.0042 mM, 50% inhibitiion, higher concentrations of Mg2+ slighty restore activity) [Obama 2003b]; Zn2+ (the enzyme possesses at least two different binding sites for Zn2+. Zn2+ binding to the high affinity site can activate the enzyme, whereas the Zn2+ binding to the low-affinity site can activate the enzyme. Binding of the substrate to the enzyme is independent of the Zn2+ binding to the high-affinity site, but is competitively inhibited by the Zn2+ binding to the low-affinity site. Rank-order of increasing activation: Mg2+, Co2+, Mn2+, Zn2+. The four metal ions compete with each other for the same binding site on the enzyme molecule) [Itoh 2005]; BeF2 (an unusual phosphate analogue) [Clarke 2006a]; Ca2+ [Clarke 2006a]; Sr2+ [Clarke 2006a]; Zn2+ (Zn2+ binding to the high-affinity site activates the enzyme and, conversely, binding to the low-affinity site inhibits the enzyme) [Clarke 2006a]; ceramide (feedback inhibition) [De Tullio 2007]; palmitate (a non-substrate lipid belonging to the phospholipase A2 pathway) [De Tullio 2007]; N-[(2S,3R,4E)-1-(2,2'-bipyridin-6-ylmethoxy)-3-hydroxyoctadec-4-en-2-yl]hexanamide [Mg2+] (i.e. RY221B-a, synthesis, binding simulations and docking study, overview) [Imagawa 2010]; N-[(2S,3R,4E)-3-(2,2'-bipyridin-6-ylmethoxy)-1-hydroxyoctadec-4-en-2-yl]hexanamide (i.e. RY221B-b, synthesis, binding simulations and docking study, overview) [Imagawa 2010]; EDTA (inactivation) [Oda 2012]; neuraminidase from Clostridium perfringens inhibits the binding of the enzyme to mouse peritoneal macrophages [Oda 2013]; chitosan-iron complex FeChi-CH3 [Caro 2017]; amitriptyline [Nagahama 2017]; bromoenol lactone [Nagahama 2017]; imipramine [Nagahama 2017]; not inhibited by GW4869 [Nagahama 2017]
Ki in Bacillus cereus: 0.0052 mM for N-[(2S,3R,4E)-1-(2,2'-bipyridin-6-ylmethoxy)-3-hydroxyoctadec-4-en-2-yl]hexanamide [Mg2+] (pH and temperature not specified in the publication) [Imagawa 2010]

Enzyme: EC 3.1.4.12: sphingomyelin phosphodiesterase.
Names used in Mus musculus: magnesium-dependent neutral sphingomyelinase [Tomiuk 2000]; mnSMase [Tomiuk 2000]; neutral sphingomyelinase [Marchesini 2003, Clarke 2006b]; nSMase2 [Marchesini 2003, Clarke 2006b, Wu 2011, Supinski 2015]; A-SMase [Jensen 2005, Bianco 2009, von Bismarck 2008]; SMase [Albi 2006, Duan 2007b]; Smpd3 [AAubin 2005, Stoffel 2005]; sphingomyelin phosphodiesterase 3 [AAubin 2005]; neutral sphingomyelinase 2 [Stoffel 2005, Wu 2011, Supinski 2015]; N-SMase [Clarke 2006b]; acid SMase [Duan 2007b]; alk-SMase [Duan 2007b, Zhang 2009a, Ohlsson 2008]; neutral SMase [Duan 2007b]; acidic sphingomyelinase [Llacuna 2006]; aSMase [Llacuna 2006, Schramm 2008, Henkes 2008, Gorelik 2016b]; acid sphingomyelinase [McCollister 2007, Schramm 2008, Bianco 2009, Zhang 2008, Ohlsson 2008, Henkes 2008, von Bismarck 2008, Bao 2011, Osawa 2011, Yang 2014, Gorelik 2016b]; ASM [McCollister 2007, Zhang 2008, Bao 2011, Osawa 2011, Yang 2014, Muehle 2013, Gorelik 2016b]; alkaline sphingomyelinase (key enzyme responsible for sphingomyelin digestion in the gut) [Zhang 2009a]; acid-SMase [Ohlsson 2008]; alkaline sphingomyelinase [Ohlsson 2008]; MA-nSMase [Wu 2010]; mitochondrial-associated neutral sphingomyelinase [Wu 2010]; SMPD [Wu 2010]; sphingomyelin phosphodiesterase 5 [Wu 2010]; neutral sphingomyelinase-2 [Dotson Ii 2015]; nSMase [Dotson Ii 2015]; NSMase-2 [Dotson Ii 2015]; sphingomyelinase [Muehle 2013]; acid sphingomyelinase-like phosphodiesterase 3B [Gorelik 2016a]; SMPDL3B [Gorelik 2016a]; SMPD1 [Gorelik 2016b]
Protein in Bacillus cereus: studied in [Tomita 1982, Ikezawa 1978, Yu 2002, Obama 2003a, Fanani 2002, Miura 2004, Obama 2003b, Fanani 2000, Itoh 2005, Yu 2005, Contreras 2004, Nishiwaki 2004, De Tullio 2007, Coll 2007, Finnegan 2007, Walters 2008, Marco 2009, Imagawa 2010, Oda 2012, Oda 2013, Caro 2017, Nagahama 2017]; sph (P11889) [Ago 2006]; sph (P09599) (nSMase) [Clarke 2006a]

References:
[Weitz 1983] Weitz, G.; Lindl, T.; Hinrichs, U.; Sandhoff, K. Release of sphingomyelin phosphodiesterase (acid sphingomyelinase) by ammonium chloride from CL 1D mouse L-cells and human fibroblasts. Partial purification and characterization of the exported enzymes (1983), Hoppe-Seyler's Z. Physiol. Chem., 364, 863-871.
[Tomita 1982] Tomita, M.; Taguchi, R.; Ikezawa, H. Molecular properties and kinetic studies on sphingomyelinase of Bacillus cereus (1982), Biochim. Biophys. Acta, 704, 90-99.
[Pentchev 1980] Pentchev, P.G.; Gal, A.E.; Booth, A.D.; Omodeo-Sale, F.; Fouks, J.; Neumeyer, B.A.; Quirk, J.M.; Dawson, G.; Brady, R.O. A lysosomal storage disorder in mice characterized by a dual deficiency of sphingomyelinase and glucocerebrosidase (1980), Biochim. Biophys. Acta, 619, 669-679.
[Ikezawa 1978] Ikezawa, H.; Mori, M.; Ohyabu, T.; Taguchi, R. Studies on sphingomyelinase of Bacillus cereus. I. Purification and properties (1978), Biochim. Biophys. Acta, 528, 247-256.
[Fensome 2000] Fensome, A.C.; Rodrigues-Lima, F.; Josephs, M.; Paterson, H.F.; Katan, M. A neutral magnesium-dependent sphingomyelinase isoform associated with intracellular membranes and reversibly inhibited by reactive oxygen species (2000), J. Biol. Chem., 275, 1128-1136.
[Yu 2002] Yu, B.Z.; Zakim, D.; Jain, M.K. Processive interfacial catalytic turnover by Bacillus cereus sphingomyelinase on sphingomyelin vesicles (2002), Biochim. Biophys. Acta, 1583, 122-132.
[Obama 2003a] Obama, T.; Fujii, S.; Ikezawa, H.; Ikeda, K.; Imagawa, M.; Tsukamoto, K. His151 and His296 are the acid-base catalytic residues of Bacillus cereus sphingomyelinase in sphingomyelin hydrolysis (2003), Biol. Pharm. Bull., 26, 920-926.
[Fanani 2002] Fanani, M.L.; Hartel, S.; Oliveira, R.G.; Maggio, B. Bidirectional control of sphingomyelinase activity and surface topography in lipid monolayers (2002), Biophys. J., 83, 3416-3424.
[Miura 2004] Miura, Y.; Gotoh, E.; Nara, F.; Nishijima, M.; Hanada, K. Hydrolysis of sphingosylphosphocholine by neutral sphingomyelinases (2004), FEBS Lett., 557, 288-292.
[Obama 2003b] Obama, T.; Kan, Y.; Ikezawa, H.; Imagawa, M.; Tsukamoto, K. Glu-53 of Bacillus cereus sphingomyelinase acts as an indispensable ligand of Mg2+ essential for catalytic activity (2003), J. Biochem., 133, 279-286.
[Tomiuk 2000] Tomiuk, S.; Zumbansen, M.; Stoffel, W. Characterization and subcellular localization of murine and human magnesium-dependent neutral sphingomyelinase (2000), J. Biol. Chem., 275, 5710-5717.
[Marchesini 2003] Marchesini, N.; Luberto, C.; Hannun, Y.A. Biochemical properties of mammalian neutral sphingomyelinase 2 and its role in sphingolipid metabolism (2003), J. Biol. Chem., 278, 13775-13783.
[Fanani 2000] Fanani, M.L.; Maggio, B. Kinetic steps for the hydrolysis of sphingomyelin by Bacillus cereus sphingomyelinase in lipid monolayers (2000), J. Lipid Res., 41, 1832-1840.
[Hofmann 2000] Hofmann, K.; Tomiuk, S.; Wolff, G.; Stoffel, W. Cloning and characterization of the mammalian brain-specific, Mg2+-dependent neutral sphingomyelinase (2000), Proc. Natl. Acad. Sci. USA, 97, 5895-5900.
[Itoh 2005] Itoh, F.S.; Yoshida, A.; Higashi, S.; Ikezawa, H.; Ikeda, K. Activation of sphingomyelinase from Bacillus cereus by Zn2+ hitherto accepted as a strong inhibitor (2005), Arch. Biochem. Biophys., 43, 227-236.
[Yu 2005] Yu, B.Z.; Polenova, T.; Jain, M.K.; Berg, O.G. Premicellar complexes of sphingomyelinase mediate enzyme exchange for the stationary phase turnover (2005), Biochim. Biophys. Acta, 1712, 137-151.
[Contreras 2004] Contreras, F.X.; Sot, J.; Ruiz-Arguello, M.B.; Alonso, A.; Goni, F.M. Cholesterol modulation of sphingomyelinase activity at physiological temperatures (2004), Chem. Phys. Lipids, 130, 127-134.
[Nishiwaki 2004] Nishiwaki, H.; Ito, K.; Otsuki, K.; Yamamoto, H.; Komai, K.; Matsuda, K. Purification and functional characterization of insecticidal sphingomyelinase C produced by Bacillus cereus (2004), Eur. J. Biochem., 271, 601-606.
[Jensen 2005] Jensen, J.M.; Forl, M.; Winoto-Morbach, S.; Seite, S.; Schunck, M.; Proksch, E.; Schutze, S. Acid and neutral sphingomyelinase, ceramide synthase, and acid ceramidase activities in cutaneous aging (2005), Exp. Dermatol., 14, 609-618.
[Ago 2006] Ago, H.; Oda, M.; Takahashi, M.; Tsuge, H.; Ochi, S.; Katunuma, N.; Miyano, M.; Sakurai, J. Structural basis of the sphingomyelin phosphodiesterase activity in neutral sphingomyelinase from bacillus cereus (2006), J. Biol. Chem., 281, 16157-16167.
[Albi 2006] Albi, E.; Cataldi, S.; Bartoccini, E.; Magni, M.V.; Marini, F.; Mazzoni, F.; Rainaldi, G.; Evangelista, M.; Garcia-Gil, M. Nuclear sphingomyelin pathway in serum deprivation-induced apoptosis of embryonic hippocampal cells (2006), J. Cell. Physiol., 206, 189-195.
[Soloviev 2005] Soloviev, A.; Schwarz, E.M.; Darowish, M.; O'Keefe, R.J. Sphingomyelinase mediates macrophage activation by titanium particles independent of phagocytosis: a role for free radicals, NFkappaB, and TNFalpha (2005), J. Orthop. Res., 23, 1258-1265.
[AAubin 2005] AAubin, I.; Adams, C.P.; Opsahl, S.; Septier, D.; Bishop, C.E.; Auge, N.; Salvayre, R.; Negre-Salvayre, A.; Goldberg, M.; Guenet, J.L.; Poirier, C. A deletion in the gene encoding sphingomyelin phosphodiesterase 3 (Smpd3) results in osteogenesis and dentinogenesis imperfecta in the mouse (2005), Nat. Genet., 37, 803-805.
[Stoffel 2005] Stoffel, W.; Jenke, B.; Block, B.; Zumbansen, M.; Koebke, J. Neutral sphingomyelinase 2 (smpd3) in the control of postnatal growth and development (2005), Proc. Natl. Acad. Sci. USA, 102, 4554-4559.
[Clarke 2006a] Clarke, C.J.; Snook, C.F.; Tani, M.; Matmati, N.; Marchesini, N.; Hannun, Y.A. The extended family of neutral sphingomyelinases (2006), Biochemistry, 45, 11247-11256.
[Clarke 2006b] Clarke, C.J.; Hannun, Y.A. Neutral sphingomyelinases and nSMase2: bridging the gaps (2006), Biochim. Biophys. Acta, 1758, 1893-1901.
[De Tullio 2007] De Tullio, L.; Maggio, B.; Hartel, S.; Jara, J.; Fanani, M.L. The initial surface composition and topography modulate sphingomyelinase-driven sphingomyelin to ceramide conversion in lipid monolayers (2007), Cell Biochem. Biophys., 47, 169-177.
[Duan 2007b] Duan, R. Sphingomyelinase and ceramidase in the intestinal tract (2007), Eur. J. Lipid Sci. Technol., 109, 987-993.
[Llacuna 2006] Llacuna, L.; Mari, M.; Garcia-Ruiz, C.; Fernandez-Checa, J.C.; Morales, A. Critical role of acidic sphingomyelinase in murine hepatic ischemia-reperfusion injury (2006), Hepatology, 44, 561-572.
[McCollister 2007] McCollister, B.D.; Myers, J.T.; Jones-Carson, J.; Voelker, D.R.; Vazquez-Torres, A. Constitutive acid sphingomyelinase enhances early and late macrophage killing of Salmonella enterica serovar Typhimurium (2007), Infect. Immun., 75, 5346-5352.
[Coll 2007] Coll, O.; Morales, A.; Fernandez-Checa, J.C.; Garcia-Ruiz, C. Neutral sphingomyelinase-induced ceramide triggers germinal vesicle breakdown and oxidant-dependent apoptosis in Xenopus laevis oocytes (2007), J. Lipid Res., 48, 1924-1935.
[Finnegan 2007] Finnegan, C.M.; Rawat, S.S.; Cho, E.H.; Guiffre, D.L.; Lockett, S.; Merrill, A.H.; Blumenthal, R. Sphingomyelinase restricts the lateral diffusion of CD4 and inhibits human immunodeficiency virus fusion (2007), J. Virol., 81, 5294-5304.
[Zhang 2009a] Zhang, P.; Li, B.; Gao, S.; Duan, R.D. Dietary sphingomyelin inhibits colonic tumorigenesis with an up-regulation of alkaline sphingomyelinase expression in ICR mice (2009), Anticancer Res., 28, 3631-3635.
[Schramm 2008] Schramm, M.; Herz, J.; Haas, A.; Kroenke, M.; Utermoehlen, O. Acid sphingomyelinase is required for efficient phago-lysosomal fusion (2008), Cell. Microbiol., 10, 1839-1853.
[Bianco 2009] Bianco, F.; Perrotta, C.; Novellino, L.; Francolini, M.; Riganti, L.; Menna, E.; Saglietti, L.; Schuchman, E.H.; Furlan, R.; Clementi, E.; Matteoli, M.; Verderio, C. Acid sphingomyelinase activity triggers microparticle release from glial cells (2009), EMBO J., 28, 1043-1054.
[Zhang 2008] Zhang, Y.; Li, X.; Carpinteiro, A.; Gulbins, E. Acid sphingomyelinase amplifies redox signaling in Pseudomonas aeruginosa-induced macrophage apoptosis (2008), J. Immunol., 181, 4247-4254.
[Ohlsson 2008] Ohlsson, L.; Hjelte, L.; Huehn, M.; Scholte, B.J.; Wilke, M.; Flodstroem-Tullberg, M.; Nilsson, A. Expression of intestinal and lung alkaline sphingomyelinase and neutral ceramidase in cystic fibrosis f508del transgenic mice (2008), J. Pediatr. Gastroenterol. Nutr., 47, 547-554.
[Walters 2008] Walters, M.J.; Wrenn, S.P. Effect of sphingomyelinase-mediated generation of ceramide on aggregation of low-density lipoprotein (2008), Langmuir, 24, 9642-9647.
[Henkes 2008] Henkes, L.E.; Sullivan, B.T.; Lynch, M.P.; Kolesnick, R.; Arsenault, D.; Puder, M.; Davis, J.S.; Rueda, B.R. Acid sphingomyelinase involvement in tumor necrosis factor alpha-regulated vascular and steroid disruption during luteolysis in vivo (2008), Proc. Natl. Acad. Sci. USA, 105, 7670-7675.
[von Bismarck 2008] von Bismarck, P.; Wistaedt, C.F.; Klemm, K.; Winoto-Morbach, S.; Uhlig, U.; Schuetze, S.; Adam, D.; Lachmann, B.; Uhlig, S.; Krause, M.F. Improved pulmonary function by acid sphingomyelinase inhibition in a newborn piglet lavage model (2008), Am. J. Respir. Crit. Care Med., 177, 1233-1241.
[Marco 2009] Marco, C.; Jimenez-Lopez, J.M.; Rios-Marco, P.; Segovia, J.L.; Carrasco, M.P. Hexadecylphosphocholine alters nonvesicular cholesterol traffic from the plasma membrane to the endoplasmic reticulum and inhibits the synthesis of sphingomyelin in HepG2 cells (2009), Int. J. Biochem. Cell Biol., 41, 1296-1303.
[Wu 2010] Wu, B.X.; Rajagopalan, V.; Roddy, P.L.; Clarke, C.J.; Hannun, Y.A. Identification and characterization of murine mitochondrial-associated neutral sphingomyelinase (MA-nSMase), the mammalian sphingomyelin phosphodiesterase 5 (2010), J. Biol. Chem., 285, 17993-18002.
[Bao 2011] Bao, X.; Ogawa, T.; Se, S.; Akiyama, M.; Bahtiar, A.; Takeya, T.; Ishida-Kitagawa, N. Acid sphingomyelinase regulates osteoclastogenesis by modulating sphingosine kinases downstream of RANKL signaling (2011), Biochem. Biophys. Res. Commun., 405, 533-537.
[Imagawa 2010] Imagawa, H.; Oda, M.; Takemoto, T.; Yamauchi, R.; Yoshikawa, T.; Yamamoto, H.; Nishizawa, M.; Takahashi, H.; Hashimoto, M.; Yabiku, K.; Nagahama, M.; Sakurai, J. Synthesis and evaluation of novel phosphate ester analogs as neutral sphingomyelinase inhibitors (2010), Bioorg. Med. Chem. Lett., 20, 3868-3871.
[Osawa 2011] Osawa, Y.; Seki, E.; Kodama, Y.; Suetsugu, A.; Miura, K.; Adachi, M.; Ito, H.; Shiratori, Y.; Banno, Y.; Olefsky, J.M.; Nagaki, M.; Moriwaki, H.; Brenner, D.A.; Seishima, M. Acid sphingomyelinase regulates glucose and lipid metabolism in hepatocytes through AKT activation and AMP-activated protein kinase suppression (2011), FASEB J., 25, 1133-1144.
[Wu 2011] Wu, B.X.; Clarke, C.J.; Matmati, N.; Montefusco, D.; Bartke, N.; Hannun, Y.A. Identification of novel anionic phospholipid binding domains in neutral sphingomyelinase 2 with selective binding preference (2011), J. Biol. Chem., 286, 22362-22371.
[Oda 2012] Oda, M.; Takahashi, M.; Tsuge, H.; Nagahama, M.; Sakurai, J. Role of side-edge site of sphingomyelinase from Bacillus cereus (2012), Biochem. Biophys. Res. Commun., 422, 128-132.
[Oda 2013] Oda, M.; Fujita, A.; Okui, K.; Miyamoto, K.; Shibutani, M.; Takagishi, T.; Nagahama, M. Bacillus cereus sphingomyelinase recognizes ganglioside GM3 (2013), Biochem. Biophys. Res. Commun., 431, 164-168.
[Dotson Ii 2015] Dotson Ii, P.P.; Karakashian, A.A.; Nikolova-Karakashian, M.N. Neutral sphingomyelinase-2 is a redox sensitive enzyme: role of catalytic cysteine residues in regulation of enzymatic activity through changes in oligomeric state (2015), Biochem. J., 465, 371-382.
[Yang 2014] Yang, W.; Schmid, E.; Nurbaeva, M.K.; Szteyn, K.; Leibrock, C.; Yan, J.; Schaller, M.; Gulbins, E.; Shumilina, E.; Lang, F. Role of acid sphingomyelinase in the regulation of mast cell function (2014), Clin. Exp. Allergy, 44, 79-90.
[Muehle 2013] Muehle, C.; Huttner, H.B.; Walter, S.; Reichel, M.; Canneva, F.; Lewczuk, P.; Gulbins, E.; Kornhuber, J. Characterization of acid sphingomyelinase activity in human cerebrospinal fluid (2013), PLoS ONE, 8, e62912.
[Supinski 2015] Supinski, G.S.; Alimov, A.P.; Wang, L.; Song, X.H.; Callahan, L.A. Neutral sphingomyelinase 2 is required for cytokine-induced skeletal muscle calpain activation (2015), Am. J. Physiol. Lung Cell Mol. Physiol., 309, L614-L624 .
[Caro 2017] Caro, C.A.; Lillo, L.; Valenzuela, F.J.; Cabello, G. Mechanistic characterization and inhibition of sphingomyelinase C over substituted Iron Schiff bases of chitosan adsorbed on glassy carbon electrode (2017), Chem. Biol. Interact., 263, 81-87 .
[Nagahama 2017] Nagahama, M.; Takehara, M.; Takagishi, T.; Seike, S.; Miyamoto, K.; Kobayashi, K. Cellular uptake of Clostridium botulinum C2 toxin requires acid sphingomyelinase activity (2017), Infect. Immun., 85, e00966-16 .
[Gorelik 2016a] Gorelik, A.; Heinz, L.X.; Illes, K.; Superti-Furga, G.; Nagar, B. Crystal structure of the acid sphingomyelinase-like phosphodiesterase SMPDL3B provides insights into determinants of substrate specificity (2016), J. Biol. Chem., 291, 24054-24064 .
[Gorelik 2016b] Gorelik, A.; Illes, K.; Heinz, L.X.; Superti-Furga, G.; Nagar, B. Crystal structure of mammalian acid sphingomyelinase (2016), Nat. Commun., 7, 12196 .